# Guanine nucleotide-binding protein G(I)/G(S)/G(O) subunit gamma-2 (gene GNG2, UniProt P59768, HMDBP01767, locus 14q21); also called G gamma-I

Organism: Homo sapiens
Location: Cell membrane; Lipid-anchor; Cytoplasmic side (Potential)
General function: Involved in signal transducer activity
Specific function: Guanine nucleotide-binding proteins (G proteins) are involved as a modulator or transducer in various transmembrane signaling systems. The beta and gamma chains are required for the GTPase activity, for replacement of GDP by GTP, and for G protein- effector interaction
Domains: G-gamma (PF00631)

## Associated metabolites
Guanosine triphosphate; Guanosine diphosphate; Guanosine monophosphate; Trifluoroacetic acid (PMID 10913255, 11961592, 12657848, 12826849, 15175324)

## Pathways
Acrivastine H1-Antihistamine Action (SMP59881); Alcaftadine H1-Antihistamine Action (SMP62881); Alimemazine H1-Antihistamine Action (SMP59689); Antazoline H1-Antihistamine Action (SMP57584); Astemizole H1-Antihistamine Action (SMP59897); Azatadine H1-Antihistamine Action (SMP59865); Azelastine H1-Antihistamine Action (SMP60741); Bamipine H1-Antihistamine Action (SMP62882); Bepotastine H1-Antihistamine Action (SMP60058); Betahistine H1-Antihistamine Action (SMP60744); Bilastine H1-Antihistamine Action (SMP60170); Bromodiphenhydramine H1-Antihistamine Action (SMP58813); Brompheniramine H1-Antihistamine Action (SMP57579); Buclizine H1-Antihistamine Action (SMP58964); Carbinoxamine H1-Antihistamine Action (SMP58797); Cetirizine H1-Antihistamine Action (SMP59058); Chlorcyclizine H1-Antihistamine Action (SMP58931); Chloropyramine H1-Antihistamine Action (SMP57585); Chlorphenamine H1-Antihistamine Action (SMP56661); Chlorphenoxamine H1-Antihistamine Action (SMP58903); Cinnarizine H1-Antihistamine Action (SMP59110); Clemastine H1-Antihistamine Action (SMP58891); Clocinizine H1-Antihistamine Action (SMP62788); Cyclizine H1-Antihistamine Action (SMP58923); Cyproheptadine H1-Antihistamine Action (SMP59694); Deptropine H1-Antihistamine Action (SMP62883); Desloratadine H1-Antihistamine Action (SMP60201); Dexbrompheniramine H1-Antihistamine Action (SMP57580); Dexchlorpheniramine H1-Antihistamine Action (SMP56811); Dimetindene H1-Antihistamine Action (SMP57582); Diphenhydramine H1-Antihistamine Action (SMP58785); Diphenylpyraline H1-Antihistamine Action (SMP58908); Doxepin H1-Antihistamine Action (SMP59872); Doxylamine H1-Antihistamine Action (SMP58803); Ebastine H1-Antihistamine Action (SMP60204); Embramine H1-Antihistamine Action (SMP62622); Emedastine H1-Antihistamine Action (SMP61040); Epinastine H1-Antihistamine Action (SMP61191); Fenethazine H1-Antihistamine Action (SMP59707); Fexofenadine H1-Antihistamine Action (SMP60218); Flunarizine H1-Antihistamine Action (SMP61047); Histamine H1 Receptor Activation (SMP63452); Histapyrrodine H1-Antihistamine Action (SMP58732); Homochlorcyclizine H1-Antihistamine Action (SMP62795); Hydroxyethylpromethazine H1-Antihistamine Action (SMP59710); Hydroxyzine H1-Antihistamine Action (SMP58936); Isothipendyl H1-Antihistamine Action (SMP59716); Ketotifen H1-Antihistamine Action (SMP59868); Latrepirdine H1-Antihistamine Action (SMP62623); Levocabastine H1-Antihistamine Action (SMP60224); Levocetirizine H1-Antihistamine Action (SMP59114); Loratadine H1-Antihistamine Action (SMP60195); Lysophosphatidic Acid LPA1 Signalling (SMP63746); Lysophosphatidic Acid LPA2 Signalling (SMP63753); Lysophosphatidic Acid LPA3 Signalling (SMP63755); Lysophosphatidic Acid LPA4 Signalling (SMP63756); Lysophosphatidic Acid LPA5 Signalling (SMP63757); Lysophosphatidic Acid LPA6 Signalling (SMP63759); Mebhydrolin H1-Antihistamine Action (SMP61052); Meclizine H1-Antihistamine Action (SMP58956); Mepyramine H1-Antihistamine Action (SMP57583); Mequitazine H1-Antihistamine Action (SMP59720); Methapyrilene H1-Antihistamine Action (SMP58741); Methdilazine H1-Antihistamine Action (SMP59730); Mirtazapine H1-Antihistamine Action (SMP62885); Mizolastine H1-Antihistamine Action (SMP60230); Olopatadine H1-Antihistamine Action (SMP60740); Orphenadrine H1-Antihistamine Action (SMP58808); Oxatomide H1-Antihistamine Action (SMP59044); Oxomemazine H1-Antihistamine Action (SMP59738); Phenbenzamine H1-Antihistamine Action (SMP59702); Phenindamine H1-Antihistamine Action (SMP61190); Pheniramine H1-Antihistamine Action (SMP56662); Phenyltoloxamine H1-Antihistamine Action (SMP58916); Pimethixene H1-Antihistamine Action (SMP62886); Promethazine H1-Antihistamine Action (SMP59211); Propiomazine H1-Antihistamine Action (SMP62625); Pyrrobutamine H1-Antihistamine Action (SMP62887); Quetiapine H1-Antihistamine Action (SMP62884); Quifenadine H1-Antihistamine Action (SMP60743); Rupatadine H1-Antihistamine Action (SMP60235); Talastine H1-Antihistamine Action (SMP57586); Temelastine H1-Antihistamine Action (SMP62880); Terfenadine H1-Antihistamine Action (SMP60208); Thenalidine H1-Antihistamine Action (SMP62894); Thenyldiamine H1-Antihistamine Action (SMP62624); Thiazinamium H1-Antihistamine Action (SMP60742); Thonzylamine H1-Antihistamine Action (SMP58769); Tolpropamine H1-Antihistamine Action (SMP62621); Tripelennamine H1-Antihistamine Action (SMP57587); Triprolidine H1-Antihistamine Action (SMP57581); Tritoqualine H1-Antihistamine Action (SMP62895)

## Gene Ontology
Component: extrinsic to plasma membrane; heterotrimeric g-protein complex; extrinsic to membrane; membrane part; cell part
Function: molecular transducer activity; signal transducer activity
Process: signaling; signaling pathway; cell surface receptor linked signaling pathway; g-protein coupled receptor protein signaling pathway

## References
PMID 15489334, PMID 19413330, PMID 17974005, PMID 10833460